cholesterol 7-desaturase
KEGG ortholog K14938
Symbol: NVD, DAF36
EC: 1.14.19.21

## Reactions catalysed
- Cholesterol + Oxygen + NADH + H+ <=> 7-Dehydrocholesterol + NAD+ + 2 H2O (R11007)
- Cholesterol + Oxygen + NADPH + H+ <=> 7-Dehydrocholesterol + NADP+ + 2 H2O (R11008)

## Pathways
- Insect hormone biosynthesis (map00981)
- Metabolic pathways (map01100)
- Longevity regulating pathway - worm (map04212)

## Functional classification
- Enzymes > 1. Oxidoreductases > 1.14  Acting on paired donors, with incorporation or reduction of molecular oxygen > 1.14.19  With oxidation of a pair of donors resulting in the reduction of O2 to two molecules of water > 1.14.19.21  cholesterol 7-desaturase

## Genes in model organisms
- Drosophila melanogaster (fruit fly): nvd
- Caenorhabditis elegans (nematode): daf-36
- Danio rerio (zebrafish): zgc:92275

## References
- Yoshiyama T et al. Neverland is an evolutionally conserved Rieske-domain protein that is essential for ecdysone synthesis and insect growth. Development 133:2565-74 (2006) doi:10.1242/dev.02428
- Yoshiyama-Yanagawa T et al. The conserved Rieske oxygenase DAF-36/Neverland is a novel cholesterol-metabolizing enzyme. J Biol Chem 286:25756-62 (2011) doi:10.1074/jbc.M111.244384
